MNXR207184: reaction in the MetaNetX namespace

Reaction: S-Glutathionyl-Ethacrynic-Acid (MNXM1372797) [side 1] + H(+) (MNXM1) [side 2] + ADP (MNXM40333) [side 2] + phosphate (MNXM9) [side 2] = S-Glutathionyl-Ethacrynic-Acid (MNXM1372797) [side 2] + ATP (MNXM3) [side 2] + H2O (WATER) [side 2]
Mass and charge balanced. Transport between compartments.
Compounds:
- S-Glutathionyl-Ethacrynic-Acid (MNXM1372797; vmhM:HC02201), C23H25Cl2N3O9S, charge -1, SMILES C=C(CC)C(=O)C1=C(Cl)C(Cl)=C(OCC(=O)SC[C@H](N=C([O-])CCC(N)C([O])=O)C(O)=NCC(=O)O)C=C1
- H(+) (MNXM1; mnx:PROTON), H, charge 1, SMILES [H+]
- ADP (MNXM40333; chebi:456216), C10H12N5O10P2, charge -3, SMILES NC1=NC=NC2=C1N=CN2[C@@H]1O[C@H](COP(=O)([O-])OP(=O)([O-])[O-])[C@@H](O)[C@H]1O
- phosphate (MNXM9; chebi:43474), HO4P, charge -2, SMILES [H]OP(=O)([O-])[O-]
- ATP (MNXM3; chebi:30616), C10H12N5O13P3, charge -4, SMILES NC1=NC=NC2=C1N=CN2[C@@H]1O[C@H](COP(=O)([O-])OP(=O)([O-])OP(=O)([O-])[O-])[C@@H](O)[C@H]1O
- H2O (WATER; mnx:WATER), H2O, charge 0, SMILES [H]O[H]

The same reaction in each source database:
- VMH r1533: Water [cytosol] + ATP [cytosol] + S-Glutathionyl-Ethacrynic-Acid [cytosol] => h [cytosol] + ADP [cytosol] + hydrogenphosphate [cytosol] + S-Glutathionyl-Ethacrynic-Acid [extracellular]
